MCs damage in DKD
Mesangial Cells in Diabetic Kidney Disease: From Mechanisms to Therapeutic Implications. Li Feng, et al. Int J Biol Sci. 2025;21(11). PMC12374811, F1

Mechanisms of MCs damage in DKD. During DKD, MCs undergo a range of pathological changes, including oxidative stress, mitochondrial dysfunction, abnormal lipid metabolism, and epigenetic dysregulation. As shown, Fyn expression was upregulated in DKD MCs, which inhibited the expression of antioxidant genes such as catalase through the Sirt1/FoxO3a pathway. In addition, Nrf2 was downregulated in HG-induced MCs, leading to ROS accumulation and inducing MCs injury. Dysfunctional mitochondria contribute to the progression of DKD. In DKD, impaired mitophagy, abnormal mitochondrial dynamics, and decreased mitochondrial production all contribute to MC destruction. It is worth noting that lipid metabolism undergoes substantial dysregulation in the early stages of DKD. Among other ways, poor fatty acid utilisation causes the production of lipid droplets, which has a negative impact on MCs. Finally, epigenetic alterations such as DNA methylation, histone modifications and non-coding RNA modifications are involved in MCs damage and subsequent dysfunction in DKD

Candidate Homo sapiens genes, from OCR of the figure and alias matching: SIRT1, FYN, CD36, TF
